Organism: Nostoc sp. (strain PCC 7120 / SAG 25.82 / UTEX 2576)

Sub-pathway: isopentenyl diphosphate from 1-deoxy-D-xylulose 5-phosphate
Step 1 of 6: 1-deoxy-D-xylulose 5-phosphate reductoisomerase, gene dxr (alr4351), UniProt Q8YP49, EC 1.1.1.267
  1-deoxy-D-xylulose 5-phosphate + NADPH + H(+) => 2-C-methyl-D-erythritol 4-phosphate + NADP(+) [RHEA:13717]
  Cofactors: Mg(2+), Mn(2+)
  Evidence for the pathway: by sequence model
Step 2 of 6: 2-C-methyl-D-erythritol 4-phosphate cytidylyltransferase, gene ispD (all5167), UniProt Q8YLX9, EC 2.7.7.60
  2-C-methyl-D-erythritol 4-phosphate + CTP + H(+) = 4-CDP-2-C-methyl-D-erythritol + diphosphate [RHEA:13429]
  Evidence for the pathway: by sequence model
Step 3 of 6: 4-diphosphocytidyl-2-C-methyl-D-erythritol kinase, gene ispE (alr3230), UniProt Q8YS61, EC 2.7.1.148
  4-CDP-2-C-methyl-D-erythritol + ATP = 4-CDP-2-C-methyl-D-erythritol 2-phosphate + ADP + H(+) [RHEA:18437]
  Function: Catalyzes the phosphorylation of the position 2 hydroxy group of 4-diphosphocytidyl-2C-methyl-D-erythritol.
  Evidence for the pathway: by sequence model
Step 4 of 6: 2-C-methyl-D-erythritol 2,4-cyclodiphosphate synthase, gene ispF (alr3883), UniProt Q8YQF0, EC 4.6.1.12
  4-CDP-2-C-methyl-D-erythritol 2-phosphate = 2-C-methyl-D-erythritol 2,4-cyclic diphosphate + CMP [RHEA:23864]
  Cofactors: a divalent metal cation
  Evidence for the pathway: by sequence model
Step 5 of 6: 4-hydroxy-3-methylbut-2-en-1-yl diphosphate synthase (ferredoxin), gene ispG (all2501), UniProt P58666, EC 1.17.7.1
  (2E)-4-hydroxy-3-methylbut-2-enyl diphosphate + 2 oxidized [2Fe-2S]-[ferredoxin] + H2O = 2-C-methyl-D-erythritol 2,4-cyclic diphosphate + 2 reduced [2Fe-2S]-[ferredoxin] + H(+) [RHEA:26119]
  Cofactors: [4Fe-4S] cluster
  Function: Converts 2C-methyl-D-erythritol 2,4-cyclodiphosphate (ME-2,4cPP) into 1-hydroxy-2-methyl-2-(E)-butenyl 4-diphosphate.
  Evidence for the pathway: by sequence model
Step 6 of 6: 4-hydroxy-3-methylbut-2-enyl diphosphate reductase, gene ispH (all0985), UniProt P58674, EC 1.17.7.4
  isopentenyl diphosphate + 2 oxidized [2Fe-2S]-[ferredoxin] + H2O = (2E)-4-hydroxy-3-methylbut-2-enyl diphosphate + 2 reduced [2Fe-2S]-[ferredoxin] + 2 H(+) [RHEA:24488]
  dimethylallyl diphosphate + 2 oxidized [2Fe-2S]-[ferredoxin] + H2O = (2E)-4-hydroxy-3-methylbut-2-enyl diphosphate + 2 reduced [2Fe-2S]-[ferredoxin] + 2 H(+) [RHEA:24825]
  Cofactors: [4Fe-4S] cluster
  Evidence for the pathway: by sequence model

Pathway: isopentenyl diphosphate biosynthesis via DXP pathway (isoprenoid biosynthesis) in Nostoc sp. (strain PCC 7120 / SAG 25.82 / UTEX 2576).
